Pathway figure: Notch signaling pathway
Paper: Notch signaling in the mammalian respiratory system, specifically the trachea and lungs, in development, homeostasis, regeneration, and disease. Hirofumi Kiyokawa, et al. Dev Growth Differ. 2020 Jan;62(1):67-79. PMC7028093, Figure 2
Automatic matches of the figure's words to Homo sapiens gene names (unchecked): JAG1, JAG2, NOTCH4, NOTCH2, NOTCH1, NOTCH3, LFNG, NUMB, MAML3, MAML2, MAML1, RBPJ

Caption: Overview of the Notch signaling pathway. The Notch pathway is regulated by direct interactions between a ligand‐expressing cell (blue) and a receptor‐expressing cell (orange). Gray arrows indicate the transition of precursor Notch protein to the mature and transcriptionally active form. The direct binding of ligands triggers cleavage of the NICD, which translocates into the nucleus. The NICD activates Notch target genes through interactions with Rbpj and Maml1‐3. Numb is a negative regulator of Notch signaling that antagonizes receptors. Lfng is a beta(1‐3)N‐acetylglucosamine transferase that modifies Notch receptors to facilitate their activation
